Polr2a: innate immunity interactions
Curated in InnateDB. Organism: Mus musculus.

Polr2a binds to Marco promoter (transcriptional regulation; Marco DNA). chromatin immunoprecipitation assay, macrophage, PMID 21490276